Brucellosis
KEGG disease H00325
Category: Bacterial infectious disease

Brucellosis is a zoonotic disease of worldwide distribution that mainly affects persons working with domestic animals. Although many countries have eradicated Brucella abortus from cattle, Brucella melitensis remains a major cause of infection in cattle and human in Latin America, the Middle East, Spain, parts of Africa, and western Asia. Consumption of contaminated foods is the sources of infection. The clinical presentation can vary from asymptomatic infection to a fever, night sweats, and joint manifestations.

Pathogens
Brucella melitensis
Brucella abortus
Brucella suis
Brucella canis
Brucella sp. BO3

Drugs
Tetracycline hydrochloride
Doxycycline
Doxycycline hyclate
Doxycycline calcium
Minocycline hydrochloride
Streptomycin sulfate
Demeclocycline hydrochloride

Classification
Human diseases in ICD-11 classification > 01 Certain infectious or parasitic diseases > Certain zoonotic bacterial diseases > 1B95  Brucellosis
Genome-based classification of infectious diseases > Bacterial infections > Infections caused by alpha proteobacteria
Infectious diseases by law in Japan [br08406.html]
Specified pathogens by law in Japan [br08416.html]

Cross-references
ICD-11: 1B95
MeSH: D002006
MedlinePlus: 000597

References
Corbel MJ. Brucellosis: an overview. Emerg Infect Dis 3:213-21 (1997) PMID:9204307
Memish ZA and Balkhy HH. Brucellosis and international travel. J Travel Med 11:49-55 (2004) PMID:14769288 [description]
Mantur BG et al. Review of clinical and laboratory features of human brucellosis. Indian J Med Microbiol 25:188-202 (2007) PMID:17901634 [description, env_factor]
